A compound

## Properties
* Formula: C21H29ClO3
* Exact mass: 364.1805
* Mol weight: 364.9062

This compound is 19-Chloro-3beta-hydroxyandrost-5-en-17-one acetate.
KEGG compound C15023

## Cross-references
* PubChem: 17396020
* ChEBI: 79546
* NIKKAJI: J2.791.703H
